Nrf2 activation and enhanced metabolic coupling between astrocytes and neurons
The Nrf2/ARE Pathway as a Potential Therapeutic Target in Neurodegenerative Disease. Marcus J. Calkins, et al. Antioxid Redox Signal. 2009 Mar;11(3):497-508. PMC2933570, FIG. 6

Nrf2 activation and enhanced metabolic coupling between astrocytes and neurons. Primary cortical neuronal cultures were infected with Ad-GFP (50 MOI) before treatment with tBHQ. Cells were lifted, sorted, and RNA was isolated from the sorted pools and analyzed with microarray analysis [Kraft et al., 2004 ()]. A hypothetical diagram of some of the pathways changed with tBHQ treatment in the astrocytes (GFP-positive) and the neurons (GFP-negative) based on microarray analysis is shown above. The protective cellular shield reflects genes that are consistently changed with activation of Nrf2 to combat oxidative stress and toxicants. The majority of these genes change in the astrocyte. Other genes involved in energy metabolism also were changed. Solid arrowheads, pathways with one or more enzymes upregulated by tBHQ treatment (e.g., more than five enzymes converting glucose to pyruvate are increased by tBHQ in the astrocyte population). Hollow arrowheads on solid lines, known interactions that are not changed by tBHQ. Arrows with stippled lines, a proposed interaction between neurons and glia that is not yet proven. Files containing all of the microarray data are available for download at http://www.pharmacy.wisc.edu/facstaff/sciences/JohnsonGroup/microdata.cfm [Reproduced from Johnson et al. (), with permission].

Candidate Homo sapiens genes, from OCR of the figure and alias matching: TNFSF14, SQSTM1
